SynGO synapse annotation of Dlg4
Organism: Mus musculus
Type: Gene Ontology causal activity model
Rationale: PSD-95 and PSD-93 are the dominant PSD-MAGUKs responsible for the synaptic targeting of AMPA receptors at mature synapses. Previous work showed robust PSD-95 and PSD-93 protein expression occurs later during postnatal development (~P35, Sans et al., 2000). Fig. 3: "PSD-95 Is Necessary for AMPA-R Clustering in a Subset of Synapses" "PSD-93 overexpression strongly enhances AMPA-R EPSCs (Fig. 3B1-3B2)." NMDA-R EPSCs were unaffected by PSD-93 knockdown (Fig. 3B1-3B3). shRNA knockdown of PSD-93 resulted a 48% selective reduction in the size AMPA-R EPSCs (Figures 3C1 and 3C2)."The effect on AMPA-R transmission is target-specific" Expression of PSD-93 shRNA in PSD-93 KO slices had no effect on AMPAR or NMDAR EPSCs (Fig. 3D1-3D3). "PSD-93 determine the synaptic content of AMPARs" Knockdown of PSD-93 reduced of the frequency of mEPSCs (Figure 3G) but had no effect on the amplitude (Fig. 3E-3F), suggesting "that AMPA-Rs are lost from a subset of synapses." Fig. 4: "Impaired AMPA-R mediated synaptic transmission in PSD-93/PSD-93 double KO mice" Double KO mice had a 55% reduction in synaptic transmission (field input/output curves, Fig. 4B) and ~50% reduction in AMPA/ NMDA EPSC ratio (Fig. 4C) compared to WT. There was a significant reduction in the frequency of mEPSCs but no change in the amplitude (Fig. 4D-4E). Consistent with these data, western blot analysis of hippocampal homogenates from PSD-95/PSD-93 double KO mice and litter mate controls showed no difference in the total amounts of GluR1, GluR2, and NR-1 (Fig. 4H-4I) but a significant loss of GluR1 and GluR2, but not NR1, from the PSD-enriched fraction (Fig. 4J-4K). Fig. 5: "Functional Compensation by SAP-102 in PSD-95/PSD-93 Double KO Mice" While SAP97 protein expression was unchanged, there was a 20% increase in SAP102 protein in both the total and PSD-enriched fractions (Fig. 5A-5B) suggesting, "SAP-102 may cluster the AMPA-Rs that mediate the remaining synaptic transmission." Fig. 5 and 8: "The role of PSD MAGUK proteins in synaptic AMPA-R targeting is developmentally regulated; SAP-102 is primarily responsible for clustering in neonatal synapses, whereas PSD-95 and PSD-93 primarily anchor proteins in mature synapses" Fig.6-7: "PSD-95 and PSD-93 are jointly required for normal synaptic expression of NMDA-Rs" Knockdown of either PSD-95 or PSD-93 selectively reduced AMPAR transmission. Simultaneous knockdown of both PSD-95 and PSD-93 reduced AMPA-R and NMDA-R EPSCs, suggesting, "PSD-95 and PSD-93 are key structural scaffolding elements of the PSD jointly required for proper synaptic expression of NMDA receptors." Figure 1. shRNAs Against PSD-95, PSD-93, and SAP-102 Cause Selective Knockdown in COS-7 Cells and Hippocampal Neurons. Figure 9. "Slice Culture Scheme" shows how mature vs immature synaptic transmission was assayed in hippocampal slices.. Experimental description: Electrophysiology in Slice Culture: Standard procedures were used to prepare rat and mouse organotypic slice cultures from animals ranging from P2-9 (Schnell et al., 2002; Stein et al., 2003). All RNAi slice culture experiments (except those described in Figures 8F1-8G3) were carried out in mature slices (see Figure 9). Experiments described in Figures 8F1-8G3 were carried out using immature slices (see Figure 9). All slice cultures were injected near the pyramidal cell layer with shRNA-containing Lentiviral particles... Figure 9. Slice Culture Scheme Mature slices were made by plating the hippocampus of P8 animals, followed by Lentiviral infection 2 days later (P10 arrow), and assaying synaptic transmission starting 5 days after infection (P15 arrow). Immature slices were made by plating the hippocampus of P2 animals (P2 arrow, bottom), infecting 1 day later (P3 arrow), and assaying synaptic transmission starting 5 days after infection (P8 arrow, bottom). Neuronal Culture and Transfection: Dissociated hippocampal neuron cultures were prepared as previously described (Craven et al., 1999). In short, embryonic day 18 (E18) rat pups... Plasmid Constructs:...The following shRNA targeting sequences were used for PSD-95 TCACGATCATCGCTCAGTATA; PSD-93 GACTGCCTAGCCAAGGACTTA (alternative sequence: CTCTATTGTTCGACTGTATAT; both sequences yielded similar results); SAP-102 CCAAGTCCATCGAAGCACTTA. For knockdown of SAP-102 in mouse, the following targeting sequence was used with comparable efficiency (data not shown), with the single nucleotide difference indicated: CCAAGTCCATTGAAGCACTTA. Targeting sequences for PSD-95 and PSD-93 completely overlap in mouse and rat; rat cDNAs of PSD-95,PSD-93, SAP-97, and SAP-102 were inserted into pGWI..
Gene products: Dlg4

Annotated activities:
1. activity of Dlg4 [RNAi, cell fractionation, cell-based assay, confocal microscopy, electrophysiology assay, field potential recording, immunodetection assay, knockout, over expression analysis, patch-clamp recording, qualitative western immunoblotting: PMID 17046693]
   part of: neurotransmitter receptor localization to postsynaptic specialization membrane (occurs in glutamatergic synapse (part of hippocampal formation)) [PMID 17046693]